A biosynthetic gene cluster
Organism: Candidatus Entotheonella serta (NCBI taxon 1652106)
Biosynthetic class: PKS
Locus: KR857273.1
Annotation: completeness unknown, quality questionable.

Genes, in cluster order
AKQ22712.1 (143 aa, + strand): transposase
AKQ22711.1 (68 aa, + strand): hypothetical protein
AKQ22710.1 (229 aa, + strand): hypothetical protein
AKQ22709.1 (332 aa, + strand): transposase. predicted role: other
AKQ22708.1 (803 aa, - strand): esterase. predicted role: biosynthetic, additional; domains Abhydrolase_6, PF00561
AKQ22707.1 (226 aa, - strand): Na(+)/H(+) antiporter
AKQ22706.1 (227 aa, + strand): mobile element protein
AKQ22705.1 (38 aa, + strand): hypothetical protein
AKQ22704.1 (66 aa, + strand): mobile element protein
AKQ22703.1 (319 aa, - strand): sodium/hydrogen exchanger family protein
AKQ22702.1 (894 aa, + strand): phosphoenolpyruvate synthase. predicted role: biosynthetic, additional; domains PPDK_N; EC 2.7.9.2
AKQ22701.1 (250 aa, + strand): phosphopantetheinyl transferase. predicted role: biosynthetic, additional
AKQ22700.1 (41 aa, + strand): hypothetical protein
AKQ22699.1 (5957 aa, + strand): malonyl CoA-acyl carrier protein transacylase. predicted role: biosynthetic; domain order PKS_KS(Trans-AT-KS) - PKS_KR - PP-binding - PKS_KS(Trans-AT-KS) - Trans-AT_docking - PKS_KR - PKS_PP - PKS_KS(Trans-AT-KS) - Trans-AT_docking - oMT - ACP - PKS_KS(Trans-AT-KS) - Trans-AT_docking - PS - PKS_KR - ACP - PKS_KS(Trans-AT-KS); EC 2.3.1.39
AKQ22698.1 (8993 aa, + strand): malonyl CoA-acyl carrier protein transacylase. predicted role: biosynthetic; domain order Trans-AT_docking - PKS_DH2 - PKS_KR - cMT - ACP - PKS_ER - PKS_KS(Trans-AT-KS) - Trans-AT_docking - PKS_DH2 - PKS_KR - cMT - ACP - PKS_KS(Trans-AT-KS) - Trans-AT_docking - PKS_KR - cMT - PP-binding - PKS_KS(Trans-AT-KS) - Trans-AT_docking - PKS_KR - PP-binding - PKS_KS(Trans-AT-KS) - Trans-AT_docking - PKS_KR - cMT - ACP - PKS_KS(Trans-AT-KS) - Trans-AT_docking; EC 2.3.1.39
AKQ22697.1 (4508 aa, + strand): malonyl CoA-acyl carrier protein transacylase. predicted role: biosynthetic; domain order PKS_KR - PP-binding - PKS_KS(Trans-AT-KS) - Trans-AT_docking - oMT - ACP - PKS_KS(Trans-AT-KS) - Trans-AT_docking - PKS_KR - PKS_PP - PKS_KS(Trans-AT-KS) - Trans-AT_docking - PKS_KR - PP-binding - PKS_KS(Trans-AT-KS); EC 2.3.1.39
AKQ22696.1 (8016 aa, + strand): malonyl CoA-acyl carrier protein transacylase. predicted role: biosynthetic; domain order PKS_DH2 - PP-binding - PKS_KS(Trans-AT-KS) - Trans-AT_docking - PKS_DH2 - PS - PKS_KR - PP-binding - PKS_KS(Trans-AT-KS) - Trans-AT_docking - PKS_KR - PKS_PP - PKS_KS(Trans-AT-KS) - Trans-AT_docking - PKS_DH2 - PKS_KR - cMT - PKS_PP - PKS_KS(Trans-AT-KS) - Trans-AT_docking - PKS_DH2 - PKS_KR - PP-binding - PKS_KS(Trans-AT-KS) - Trans-AT_docking - PP-binding - Thioesterase; EC 2.3.1.39
AKQ22695.1 (354 aa, + strand): malonyl CoA-acyl carrier protein transacylase. predicted role: biosynthetic; domain order PKS_AT; EC 2.3.1.39
AKQ22694.1 (323 aa, - strand): nonspecific acid phosphatase
AKQ22693.1 (55 aa, + strand): hypothetical protein
AKQ22692.1 (140 aa, + strand): bis(5'-nucleosyl)-tetraphosphatase (asymmetrical). EC 3.6.1.17
AKQ22691.1 (236 aa, - strand): SAM-dependent methyltransferases. predicted role: other
AKQ22690.1 (368 aa, - strand): chalcone synthase. predicted role: biosynthetic; domains Chal_sti_synt_N, Chal_sti_synt_C; EC 2.3.1.74
AKQ22689.1 (52 aa, + strand): hypothetical protein
AKQ22688.1 (38 aa, - strand): hypothetical protein

References: PMID 29779656, PMID 29439203

This cluster makes misakinolide A (MIBiG BGC0001186).

Compounds
misakinolide A: C74H128O20, 1336.8999 Da; SMILES C[C@@H]1O[C@H](C[C@@H](C1)OC)CC[C@@H]([C@H](O)[C@@H]([C@H]2OC(=O)/C(=C/C[C@@H](C[C@H]3O[C@H](C[C@@H]([C@H]([C@H](C[C@H]([C@@H]([C@H](OC(=O)/C(=C/C[C@@H](C[C@H]4O[C@H](C[C@@H]([C@H]([C@H](C[C@H]([C@@H]2C)O)O)C)OC)CC=C4)O)/C)[C@H]([C@@H](O)[C@H](CC[C@@H]5O[C@H](C[C@H](C5)OC)C)C)C)C)O)O)C)OC)CC=C3)O)/C)C)C; database ids pubchem:6441172